EEF1G: pathway-derived functional interactions
Reactome functional interaction network. Organism: Homo sapiens.

- EEF1G acts on [catalysis, shared input] EEF1A1.
- EEF1G is functionally linked, without direction, to [same complex, shared input] EEF1B2, EEF1D.